MNXR173119: D-Sorbitol 6-phosphate:NADP+ 1-oxidoreductase

Reaction: alpha-D-glucose 6-phosphate (MNXM1105855) + H(+) (MNXM1) + NADPH (MNXM738702) = NADP(+) (MNXM5) + D-mannitol 1-phosphate (MNXM90126)
Mass and charge balanced.
Compounds:
- alpha-D-glucose 6-phosphate (MNXM1105855; chebi:58225), C6H11O9P, charge -2, SMILES O=P([O-])([O-])OC[C@H]1O[C@H](O)[C@H](O)[C@@H](O)[C@@H]1O
- H(+) (MNXM1; mnx:PROTON), H, charge 1, SMILES [H+]
- NADPH (MNXM738702; chebi:57783), C21H26N7O17P3, charge -4, SMILES NC(=O)C1=CN([C@@H]2O[C@H](COP(=O)([O-])OP(=O)([O-])OC[C@H]3O[C@@H](N4C=NC5=C4N=CN=C5N)[C@H](OP(=O)([O-])[O-])[C@@H]3O)[C@@H](O)[C@H]2O)C=CC1
- NADP(+) (MNXM5; chebi:58349), C21H25N7O17P3, charge -3, SMILES NC(=O)C1=CC=C[N+]([C@@H]2O[C@H](COP(=O)([O-])OP(=O)([O-])OC[C@H]3O[C@@H](N4C=NC5=C4N=CN=C5N)[C@H](OP(=O)([O-])[O-])[C@@H]3O)[C@@H](O)[C@H]2O)=C1
- D-mannitol 1-phosphate (MNXM90126; chebi:61381), C6H13O9P, charge -2, SMILES O=P([O-])([O-])OC[C@@H](O)[C@@H](O)[C@H](O)[C@H](O)CO
EC numbers: 1.1.1.200 (aldose-6-phosphate reductase (NADPH))

The same reaction in each source database:
- ModelSEED rxn15070 (D-Sorbitol 6-phosphate:NADP+ 1-oxidoreductase; R00834): NADP + D-glucitol 6-phosphate = NADPH + H+ + alpha-D-Glucose 6-phosphate
